# C2x-C4a:N1y+*-*+O4a:N2y-N1y; N1y-N1b:C2x-*:C1x+C8y-C1b+C8y; N2y-N1y:*-*:C1y+C2x+C8y-C1y+C4a+C8y
KEGG reaction class RC00183 (atom-type changes at the reaction centre, the different atoms and the matched atoms)

## Substrate-product pairs
* 5,10-Methenyltetrahydrofolate / Folinic acid

## Reactions
* Folinic acid <=> 5,10-Methenyltetrahydrofolate + H2O (R02300)
* ATP + Folinic acid + H+ <=> ADP + Orthophosphate + 5,10-Methenyltetrahydrofolate (R02301)

## Pathways
* One carbon pool by folate (rn00670)
* Metabolic pathways (rn01100)

## Orthologs
* glutamate formiminotransferase / 5-formyltetrahydrofolate cyclo-ligase [EC:2.1.2.5 6.3.3.2] (K00603)
* glycine cleavage system T protein (aminomethyltransferase) [EC:2.1.2.10] (K00605)
* 5-formyltetrahydrofolate cyclo-ligase [EC:6.3.3.2] (K01934)
